Organism: Homo sapiens

Regulation collected from pathway and interaction resources:
1. AR (Androgen receptor) regulates transcription of [this gene product] [HTRIdb; PMID 20610535]
2. TP53 (Cellular tumor antigen p53) regulates transcription of [this gene product] [HOCOMOCO, JASPAR, PAZAR, DoRothEA confidence C; PMID 21394211]
3. TRIM28 (Transcription intermediary factor 1-beta) regulates transcription of [this gene product] [PAZAR; PMID 17542650]

Intercellular roles and location: cell surface, intracellular, plasma membrane, plasma membrane transmembrane, transmembrane, transmembrane predicted

Target: ELAPOR1
Identifier: Q6UXG2
Protein name: Endosome/lysosome-associated apoptosis and autophagy regulator 1